cupric chloride
Eisenia fetida, Comparative Toxicogenomics Database, MeSH C029892

Cupric chloride results in increased expression of protein:
- HSP70, HSPA1A, MT2 (PMID 15734587)
